Possible Homo sapiens genes, matched automatically to the figure's text: GALT, GALE

Caption: Metabolism of residual lactose, lactate and citrate. The different compounds that are generated in each metabolic pathway are showed and those harboring important organoleptic properties for cheese are colored in orange. The different metabolic pathways can be followed according to the corresponding arrows. Between every pair of compounds, the enzyme that catalyzes each reaction is listed (gene name and EC number). Below each enzyme are six squares showing the TPM values for each of the six different samples. The TPM color scale appears in the legend in the upper-right part of the figure. Above the TPM values, the ripening time is highlighted if significant differences occur in the transcription of that gene in that ripening time (p < 0.05). The horizontal bar-plot below the TPM values correspond to the percentage of transcripts assigned to the different taxa.
Paper: Metatranscriptomic Analyses Unravel Dynamic Changes in the Microbial and Metabolic Transcriptional Profiles in Artisanal Austrian Hard-Cheeses During Ripening. Narciso Martín Quijada, et al. Front Microbiol. 2022;13:813480. PMC8921697, F2
Pathway figure: Metatranscriptomic Analyses Unravel Dynamic Changes in the Microbial and Metabolic Transcriptional Profiles in Artisanal Austrian Hard-Cheeses During Ripening
